dbh (ZFIN:ZDB-GENE-990621-3)
GO-CAM causal activity model. Organism: Danio rerio.

Annotated activities:
- dbh acts causally upstream of or within sleep [PMID 26374985]